(3Z)-Phycoerythrobilin (cpd03508) in ModelSEED biochemistry

formula C33H36N4O6, charge -2, mass 584.0; SMILES C=CC1=C(C)[C@@H](CC2=N/C(=C\c3[nH]c(/C=C4\NC(=O)[C@H](C)\C4=C\C)c(C)c3CCC(=O)[O-])C(CCC(=O)[O-])=C2C)NC1=O; InChIKey IGJXAXFFKKRFKU-ISRBKNAYSA-L

KEGG C05912; MetaCyc 3Z-PHYCOERYTHROBILIN

Formed in:
- (3Z)-Phycocyanobilin + A <=> (3Z)-Phycoerythrobilin + AH2 (rxn06829)
- 2 H+ + 15,16-Dihydrobiliverdin + Reducedferredoxin <=> (3Z)-Phycoerythrobilin + Oxidizedferredoxin (rxn06982, EC 1.3.7.3)
- beta-C-phycoerythrins-PEB84 <=> (3Z)-Phycoerythrobilin + L-Cysteine-Desulfurases (rxn57861)
Consumed in:
- (3Z)-Phycoerythrobilin => (3Z)-Phycocyanobilin (rxn11640)
- (3Z)-Phycoerythrobilin + 2 Oxidizedferredoxin <=> 4 H+ + Biliverdin + 2 Reducedferredoxin (rxn16333, EC 1.3.7.6)
- (3Z)-Phycoerythrobilin + Oxidized-ferredoxins <=> 2 H+ + 15,16-Dihydrobiliverdin + Reduced-ferredoxins (rxn17228, EC 1.3.7.3)
- (3Z)-Phycoerythrobilin + 2 Oxidized-ferredoxins <=> 4 H+ + Biliverdin + 2 Reduced-ferredoxins (rxn25485, EC 1.3.7.6)
- (3Z)-Phycoerythrobilin + 2 Oxidized-ferredoxins <=> 2 H+ + 15,16-Dihydrobiliverdin + 2 Reduced-ferredoxins (rxn43510, EC 1.3.7.3)
- (3Z)-Phycoerythrobilin <=> (2R,3E)-phycoerythrobilin (rxn46726)
- (3Z)-Phycoerythrobilin + 4 Oxidized-ferredoxins <=> 4 H+ + Biliverdin + 4 Reduced-ferredoxins (rxn46771, EC 1.3.7.6)